EC 1.2.1.12: glyceraldehyde-3-phosphate dehydrogenase (phosphorylating) (BRENDA) (part 14 of 17)
Reaction: D-glyceraldehyde 3-phosphate + phosphate + NAD+ = 3-phospho-D-glyceroyl phosphate + NADH + H+

Protein in Glycine max: studied in [Zammit 1991, Copeland 1994]
Reaction and mechanism in Glycine max: D-glyceraldehyde 3-phosphate + phosphate + NAD+ = 3-phospho-D-glyceroyl phosphate + NADH + H+ (bi-uni-uni-uni-ping-pong mechanism in which NAD+ and phosphate interact sequentially with the enzyme, followed in turn by the release of 3-phospho-D-glyceroyl phosphate, the addition of D-glyceraldehyde-3-phosphate, and the release of NADH. At pH 7.2, NAD+ binds to the enzyme in a rapid-equilibrium fashion, whereas at pH 8.8 there is rapid-equilibrium addition of both NAD+ and phosphate to the enzyme) [Copeland 1994]
Substrates and products in Glycine max: D-glyceraldehyde 3-phosphate + phosphate + NAD+ -> 3-phospho-D-glyceroyl phosphate + NADH [Zammit 1991, Copeland 1994]
Cofactors in Glycine max: NAD+ [Zammit 1991]; NAD+ (at pH 8.8 there is rapid-equilibrium addition of both NAD+ and phosphate to the enzyme) [Copeland 1994]
Inhibitors (-) in Glycine max: 2,3-diphosphoglycerate [Copeland 1994]; AMP [Copeland 1994]; NADH (competitive with respect to NAD+ and phosphate) [Copeland 1994]
Specific activity in Glycine max: 145 µmol/min/mg [Zammit 1991]
Source tissue in Glycine max: nodule (nitrogen fixing) [Zammit 1991]; nodule [Copeland 1994]
Subunits in Glycine max: tetramer (4 * 37000, SDS-PAGE) [Zammit 1991]
Molecular weight in Glycine max: 37000 Da (4 * 37000, SDS-PAGE) [Zammit 1991]; 147000 Da (gel filtration) [Zammit 1991]
pH stability in Glycine max: 8 (very labile, especially above pH 8.0) [Copeland 1994]
Storage in Glycine max: -20°C, 50 mM potassium phosphate buffer, pH 7.4, stable for at least 2 weeks [Zammit 1991]

Protein in Apis mellifera: studied in [Brosemer 1975, Carlson 1971]
Substrates and products in Apis mellifera: D-glyceraldehyde 3-phosphate + phosphate + NAD+ -> 3-phospho-D-glyceroyl phosphate + NADH [Brosemer 1975, Carlson 1971]
Cofactors in Apis mellifera: NAD+ (contains 4 mol of NAD+ per mol of enzyme) [Brosemer 1975]; NAD+ [Carlson 1971]
Inhibitors (-) in Apis mellifera: 3',5'-AMP [Brosemer 1975]; ADP [Brosemer 1975]; AMP [Brosemer 1975]; ATP [Brosemer 1975]; iodoacetate [Brosemer 1975]; NEM [Brosemer 1975]
Specific activity in Apis mellifera: 60 µmol/min/mg [Brosemer 1975]
Source tissue in Apis mellifera: muscle (flight muscle, located at or near the Z-band cross-striations) [Brosemer 1975]
Molecular weight in Apis mellifera: 140000 Da (gel filtration) [Brosemer 1975]; comparison of structural properties [Carlson 1971]
pH optimum in Apis mellifera: 9.1 [Brosemer 1975]
Storage in Apis mellifera: 2°C, stable for several months [Brosemer 1975]

Protein in Anolis carolinensis: gapdh (H9GBL1) [Qvit 2016]
Natural substrates and products in Anolis carolinensis: D-glyceraldehyde 3-phosphate + phosphate + NAD+ -> 3-phospho-D-glyceroyl phosphate + NADH + H+ [Qvit 2016]
Cofactors in Anolis carolinensis: NAD+ [Qvit 2016]
Inhibitors (-) in Anolis carolinensis: either treatment with psiGAPDH or direct phosphorylation of GAPDH by deltaPKC decreased GAPDH tetramerization, which corresponded to reduced GAPDH glycolytic activity in vitro and ex vivo. Oxidative stress inhibits the protective GAPDH-mediated elimination of damaged mitochondria. Rational design of a peptide based on homology between deltaPKC and GAPDH [Qvit 2016]; pseudo-GAPDH (psiGAPDH peptide, an inhibitor of psiPKC-mediated GAPDH phosphorylation that does not inhibit the phosphorylation of other deltaPKC substrates. psiGAPDH peptide is also an inhibitor of GAPDH oligomerization and thus an inhibitor of GAPDH glycolytic activity. psiGAPDH peptide treatment causes damage in an ex vivo model of myocardial infarction) [Qvit 2016]
Function in Anolis carolinensis: physiological function (glyceraldehyde-3-phosphate dehydrogenase (GAPDH) is a glycolytic enzyme that catalyzes the conversion of glyceraldehyde 3-phosphate to 1,3-diphosphoglycerate. Glyceraldehyde-3-phosphate dehydrogenase (GAPDH) has a non-catalytic (thus a noncanonical) role in inducing mitochondrial elimination under oxidative stress. Phosphorylation of GAPDH by delta protein kinase C (deltaPKC) inhibits the GAPDH-dependent mitochondrial elimination. deltaPKC phosphorylation of GAPDH correlates with increased cell injury following oxidative stress, suggesting that inhibiting GAPDH phosphorylation decreases cell injury) [Qvit 2016]
Localisation in Anolis carolinensis: cytosol [Qvit 2016]; mitochondrion [Qvit 2016]
Source tissue in Anolis carolinensis: heart [Qvit 2016]
Post-translational modification in Anolis carolinensis: phosphoprotein (phosphorylation of GAPDH by delta protein kinase C (deltaPKC). When deltaPKC is inactive, its GAPDH-docking site may be occupied by a pseudo-GAPDH (psiGAPDH) site, a GAPDH-like sequence that mimics the deltaPKC-binding site on GAPDH, overview) [Qvit 2016]
Subunits in Anolis carolinensis: tetramer (either treatment with psiGAPDH or direct phosphorylation of GAPDH by deltaPKC decreased GAPDH tetramerization, which corresponded to reduced GAPDH glycolytic activity in vitro and ex vivo) [Qvit 2016]
pH optimum in Anolis carolinensis: 7.4 (assay at) [Qvit 2016]
Temperature optimum in Anolis carolinensis: 37 °C (assay at) [Qvit 2016]
Cloning in Anolis carolinensis: sequence comparisons [Qvit 2016]
Names used in Anolis carolinensis: GAPDH [Qvit 2016]; glyceraldehyde-3-phosphate dehydrogenase [Qvit 2016]

Protein in Danio rerio: hacl1 (Q6NYI5) [Qvit 2016]
Natural substrates and products in Danio rerio: D-glyceraldehyde 3-phosphate + phosphate + NAD+ -> 3-phospho-D-glyceroyl phosphate + NADH + H+ [Qvit 2016]
Cofactors in Danio rerio: NAD+ [Qvit 2016]
Inhibitors (-) in Danio rerio: either treatment with psiGAPDH or direct phosphorylation of GAPDH by deltaPKC decreased GAPDH tetramerization, which corresponded to reduced GAPDH glycolytic activity in vitro and ex vivo. Oxidative stress inhibits the protective GAPDH-mediated elimination of damaged mitochondria. Rational design of a peptide based on homology between deltaPKC and GAPDH [Qvit 2016]; pseudo-GAPDH (psiGAPDH peptide, an inhibitor of psiPKC-mediated GAPDH phosphorylation that does not inhibit the phosphorylation of other deltaPKC substrates. psiGAPDH peptide is also an inhibitor of GAPDH oligomerization and thus an inhibitor of GAPDH glycolytic activity. psiGAPDH peptide treatment causes damage in an ex vivo model of myocardial infarction) [Qvit 2016]
Function in Danio rerio: physiological function (glyceraldehyde-3-phosphate dehydrogenase (GAPDH) is a glycolytic enzyme that catalyzes the conversion of glyceraldehyde 3-phosphate to 1,3-diphosphoglycerate. Glyceraldehyde-3-phosphate dehydrogenase (GAPDH) has a non-catalytic (thus a noncanonical) role in inducing mitochondrial elimination under oxidative stress. Phosphorylation of GAPDH by delta protein kinase C (deltaPKC) inhibits the GAPDH-dependent mitochondrial elimination. deltaPKC phosphorylation of GAPDH correlates with increased cell injury following oxidative stress, suggesting that inhibiting GAPDH phosphorylation decreases cell injury) [Qvit 2016]
Localisation in Danio rerio: cytosol [Qvit 2016]; mitochondrion [Qvit 2016]
Source tissue in Danio rerio: heart [Qvit 2016]
Post-translational modification in Danio rerio: phosphoprotein (phosphorylation of GAPDH by delta protein kinase C (deltaPKC). When deltaPKC is inactive, its GAPDH-docking site may be occupied by a pseudo-GAPDH (psiGAPDH) site, a GAPDH-like sequence that mimics the deltaPKC-binding site on GAPDH, overview) [Qvit 2016]
Subunits in Danio rerio: tetramer (either treatment with psiGAPDH or direct phosphorylation of GAPDH by deltaPKC decreased GAPDH tetramerization, which corresponded to reduced GAPDH glycolytic activity in vitro and ex vivo) [Qvit 2016]
pH optimum in Danio rerio: 7.4 (assay at) [Qvit 2016]
Temperature optimum in Danio rerio: 37 °C (assay at) [Qvit 2016]
Cloning in Danio rerio: sequence comparisons [Qvit 2016]
Names used in Danio rerio: GAPDH [Qvit 2016]; glyceraldehyde-3-phosphate dehydrogenase [Qvit 2016]

Protein in Streptococcus agalactiae ATCC BAA-23: gap (Q8DXS8) (Group B Streptococcus, GBS) [Zhou 2018]
Natural substrates and products in Streptococcus agalactiae ATCC BAA-23: D-glyceraldehyde 3-phosphate + phosphate + NAD+ -> 3-phospho-D-glyceroyl phosphate + NADH + H+ [Zhou 2018]
Cofactors in Streptococcus agalactiae ATCC BAA-23: NAD+ (enzyme binding structure analysis. Subunit A contains a NAD+ molecule and a sulfate ion in the holo state. The NAD-binding site located in the N-terminal domain. The O atom of the nicotinamide ribose of NAD is hydrogen-bonded to the hydroxyl group in the side chain of Thr121. The NAD+ diphosphate moiety binds to the main chain of the protein with hydrogen bonds from the backbone amino groups of Arg12 and Ile13. The two hydroxyl groups of the adenosine ribose of the NAD+ are hydrogen-bonded to Asp34, and Arg78 forms a hydrogen bond to the amide group of the adenine base) [Zhou 2018]
Metals and ions in Streptococcus agalactiae ATCC BAA-23: the apo subunit D of the enzyme's crystal structure contains three sulfate ions labelled SUL1, SUL2 and SUL3. SUL1 binds to Ser151, Thr212 and Gly213 by hydrogen bonds. The location of SUL2 is similar to the position of the sulfate ion in subunit A, and the residues to which SUL2 binds by hydrogen bonds are identical to those in subunit A, including Thr182, Arg199 and Arg235. In addition, SUL3 is hydrogen-bonded to the backbone amino group of Arg12. The anion-binding sites located by sulfate ions in our structure could naturally be occupied by phosphate ions [Zhou 2018]
Function in Streptococcus agalactiae ATCC BAA-23: metabolism (glyceraldehyde-3-phosphate dehydrogenase (GAPDH) is the sixth enzyme in the glycolytic pathway, in which it converts D-glyceraldehyde 3-phosphate (D-G3P) to 1,3-bisphosphoglycerate and consumes inorganic phosphate using NAD+ as a coenzyme) [Zhou 2018]; phosphate ion-binding sites structure analysis. Superimposition of GBS GAPDH and a ternary complex of GBS GAPDH (PDB ID 5jya), structure comparisons of ligand-binding state and of ternary complex enzyme and apoenzyme, implications for the catalytic mechanism, overview [Zhou 2018]; physiological function (glyceraldehyde-3-phosphate dehydrogenase (GAPDH) is a multifunctional enzyme that plays critical roles in bacterial pathogenesis in some pathogenic bacteria) [Zhou 2018]
Subunits in Streptococcus agalactiae ATCC BAA-23: the enzyme crystal structure contains an asymmetric mixed holo tetramer (four copies of the GAPDH molecule in one asymmetric unit that form a tetramer or two dimers, namely the A-B dimer and the C-D dimer), with two NAD+ ligands bound to two protomers. The asymmetric dimers A-B of both structures can be aligned nearly perfectly, while the asymmetric dimers C-D are in very different conformations because of the different NAD+ binding states of the molecules. The molecular interfaces within both tetramers are essentially the same. Overall, the two tetramers are in different conformations owing to the different ligand-binding states of the four promoters [Zhou 2018]; tetramer (4 * 37000, dimer of dimer, SDS-PAGE) [Zhou 2018]
Crystal structure in Streptococcus agalactiae ATCC BAA-23: purified recombinant detagged group B streptococcus GAPDH enzyme, hanging drop vapour diffusion method, mixing of 20 mg/ml protein in 20 mM Tris-HCl, pH 8.0, and 100 mM NaCl, with reservoir solution containing 2 M ammonium sulfate, 1 M lithium sulfate, and 0.1 M Tris-HCl pH 8.5, cryoprotection by addition of 5% glycerol, X-ray diffraction structure determination and analysis at 1.36 A resolution, molecular replacement using the published structure of GAPDH as a search model (PDB ID 4qx6) [Zhou 2018]
Cloning in Streptococcus agalactiae ATCC BAA-23: gene gapA, recombinant expression of His-tagged enzyme in Escherichia coli strain BL21(DE3) CodonPlus RIPL [Zhou 2018]
Purification in Streptococcus agalactiae ATCC BAA-23: recombinant His-tagged enzyme from Escherichia coli strain BL21(DE3) CodonPlus RIPL by nickel affinity chormatography, His-tag cleavage by TEV protease [Zhou 2018]
Names used in Streptococcus agalactiae ATCC BAA-23: GapA [Zhou 2018]; GAPDH [Zhou 2018]; GBS GAPDH [Zhou 2018]; glyceraldehyde-3-phosphate dehydrogenase [Zhou 2018]

Protein in Trichoderma koningii: under conditions of koningic acid production the koningic-acid-resistant isoenzyme GAPDH I is produced. In peptone-rich medium where non koningic acid is produced the koningic-acid-sensitive isoenzyme GAPDH II is produced in addition to GAPDH II [Sakai 1990]
Natural substrates and products in Trichoderma koningii: D-glyceraldehyde 3-phosphate + phosphate + NAD+ -> 3-phospho-D-glyceroyl phosphate + NADH (GAPDH I is responsible for glycolysis when koningic acid is produced) [Sakai 1990]
Substrates and products in Trichoderma koningii: D-glyceraldehyde 3-phosphate + phosphate + NAD+ -> 3-phospho-D-glyceroyl phosphate + NADH [Sakai 1990]
Cofactors in Trichoderma koningii: NAD+ [Sakai 1990]
Inhibitors (-) in Trichoderma koningii: Koningic acid (irreversible inhibition, GAPDH I : 50% inhibition by 1 mM, no effect at 0.1 mM. GAPDH II: 50% inhibition by 0.01 mM. Under conditions of koningic acid production the koningic-acid-resistant isoenzyme GAPDH I is produced. In peptone-rich medium where non koningic acid is produced the koningic-acid-sensitive isoenzyme GAPDH II is produced in addition to GAPDH 1) [Sakai 1990]
KM in Trichoderma koningii: 0.014 mM for NAD+ (GAPDH I) [Sakai 1990]; 0.046 mM for NAD+ (GAPDH II) [Sakai 1990]; 0.2 mM for phosphate (isoenzyme I and II) [Sakai 1990]; 0.33 mM for D-glyceraldehyde 3-phosphate (GAPDH II) [Sakai 1990]; 0.54 mM for D-glyceraldehyde 3-phosphate (GAPDH I) [Sakai 1990]
Specific activity in Trichoderma koningii: 125 µmol/min/mg [Sakai 1990]
Subunits in Trichoderma koningii: tetramer (4 * 38000, GAPDH I and GAPDH II, SDS-PAGE) [Sakai 1990]
Molecular weight in Trichoderma koningii: 38000 Da (4 * 38000, GAPDH I and GAPDH II, SDS-PAGE) [Sakai 1990]; 152000 Da (gel filtration) [Sakai 1990]
pH optimum in Trichoderma koningii: 8.9 (GAPDH I and GAPDH II) [Sakai 1990]

Protein in Ricinus communis: B9RHV9 (harvested from the field around the University Campus (Biochemistry and Biological Sciences Faculty, UNL, Santa Fe, Argentina) in 2011 and 2013) [Piattoni 2017]
Natural substrates and products in Ricinus communis: D-glyceraldehyde 3-phosphate + phosphate + NAD+ -> 3-phospho-D-glyceroyl phosphate + NADH + H+ [Piattoni 2017]
Cofactors in Ricinus communis: NAD+ [Piattoni 2017]
Function in Ricinus communis: physiological function (cytosolic glyceraldehyde-3-phosphate dehydrogenase (NAD-GAPDH) is involved in a critical energetic step of glycolysis and also has many important functions besides its enzymatic activity. NAD-GAPDH enzyme catalyzes the phosphorylating-coupled oxidation of glyceraldehyde 3-phosphate. Its catalytic role in glycolysis is based on a highly reactive catalytic cysteine that is often target of oxidative modifications that blocks its enzymatic activity and in turns trigger other moonlighting non-glycolytic roles. NAD-GAPDH is phosphorylated in vivo, the enzyme depicts different activity, abundance and phosphorylation profiles during development of seeds that mainly accumulate lipids (castor oil seed). In castor oil seed, the activity slightly increased and total protein levels do not significantly change in the first half of seed development but both abruptly decreases in the second part of development, when triacylglycerol synthesis and storage begin) [Piattoni 2017]
Localisation in Ricinus communis: cytosol [Piattoni 2017]
Source tissue in Ricinus communis: leaf [Piattoni 2017]; seed (in castor oil seed, the NAD-GAPDH activity slightly increases and total protein levels do not significantly change in the first half of seed development but both abruptly decreases in the second part of development, when triacylglycerol synthesis and storage begin) [Piattoni 2017]
Post-translational modification in Ricinus communis: phosphoprotein (cytosolic glyceraldehyde-3-phosphate dehydrogenase is phosphorylated in vivo during seed development. In vitro phosphorylation assays with different plant protein kinases (WPK4, SOS2, GSK3, MAPK, CKII, Tsl, and CDPK), overview) [Piattoni 2017]
Subunits in Ricinus communis: homotetramer (4 * 37000, SDS-PAGE) [Piattoni 2017]
pH optimum in Ricinus communis: 8.5 (assay at) [Piattoni 2017]
Temperature optimum in Ricinus communis: 30 °C (assay at) [Piattoni 2017]
Cloning in Ricinus communis: recombinant expression of His-tagged enzyme in Escherichia coli strain BL21 Codon PlusR (DE3) RIL [Piattoni 2017]
Purification in Ricinus communis: recombinant His-tagged enzyme from Escherichia coli strain BL21 Codon PlusR (DE3) RIL by nickel affinity chromatography [Piattoni 2017]
Names used in Ricinus communis: glyceraldehyde-3-phosphate dehydrogenase [Piattoni 2017]; NAD-GAPDH [Piattoni 2017]

Protein in Pseudomonas aeruginosa: studied in [Rivers 1987]
Natural substrates and products in Pseudomonas aeruginosa: importance of the enzyme in glucose catabolism. Activity is reduced severalfold after growth on gluconeogenic substrates such as citrate compared to growth on glucose [Rivers 1987]
Substrates and products in Pseudomonas aeruginosa: D-glyceraldehyde 3-phosphate + phosphate + NAD+ -> 3-phospho-D-glyceroyl phosphate + NADH [Rivers 1987]
Cofactors in Pseudomonas aeruginosa: NAD+ [Rivers 1987]
Activators (+) in Pseudomonas aeruginosa: NADPH (slight activation) [Rivers 1987]
Inhibitors (-) in Pseudomonas aeruginosa: 6-phosphogluconate [Rivers 1987]; AMP [Rivers 1987]; ATP [Rivers 1987]; NADH [Rivers 1987]
Molecular weight in Pseudomonas aeruginosa: 315000 Da (non-denaturing PAGE) [Rivers 1987]
pH optimum in Pseudomonas aeruginosa: 9.3 [Rivers 1987]
Thermal stability in Pseudomonas aeruginosa: 15 °C (5 min, stable) [Rivers 1987]; 55 °C (5 min, complete loss of activity) [Rivers 1987]
Storage in Pseudomonas aeruginosa: 4°C, 1 mM EDTA, 75% glycerol, stable [Rivers 1987]

Protein in Pinus sylvestris: studied in [Meyer-Gauen 1994, Meyer-Gauen 1998]
Natural substrates and products in Pinus sylvestris: D-glyceraldehyde 3-phosphate + phosphate + NAD+ -> 3-phospho-D-glyceroyl phosphate + NADH (enzyme is involved in cytosolic glycolysis) [Meyer-Gauen 1994]
Substrates and products in Pinus sylvestris: D-glyceraldehyde 3-phosphate + phosphate + NAD+ -> 3-phospho-D-glyceroyl phosphate + NADH [Meyer-Gauen 1994, Meyer-Gauen 1998]
Cofactors in Pinus sylvestris: NAD+ [Meyer-Gauen 1994, Meyer-Gauen 1998]
KM in Pinus sylvestris: 0.062 mM for NAD+ [Meyer-Gauen 1998]; 0.344 mM for D-glyceraldehyde 3-phosphate [Meyer-Gauen 1998]
Localisation in Pinus sylvestris: chloroplast (organism contains a cytosolic and a nuclear-encoded, plastid specific enzyme) [Meyer-Gauen 1994]; cytosol (organism contains a cytosolic and a nuclear-encoded, plastid specific enzyme) [Meyer-Gauen 1994]; chloroplast [Meyer-Gauen 1998]
Post-translational modification in Pinus sylvestris: proteolytic modification (the precursor has a MW of 40000 Da, the processed polypeptide has a MW of 36000 Da) [Meyer-Gauen 1994]
Subunits in Pinus sylvestris: x * 36000, SDS-PAGE [Meyer-Gauen 1994]
Molecular weight in Pinus sylvestris: 36000 Da (x * 36000, SDS-PAGE) [Meyer-Gauen 1994]
Cloning in Pinus sylvestris: nuclear-encoded, plastid specific enzyme [Meyer-Gauen 1994]; expression in Escherichia coli [Meyer-Gauen 1998]

Protein in Ascaris suum: AsEP36 (Q95YJ4) [Kasuga-Aoki 2002]
Source tissue in Ascaris suum: hypodermis [Kasuga-Aoki 2002]; intestinal epithelium [Kasuga-Aoki 2002]; ubiquitously expressed in all stages of the organism [Kasuga-Aoki 2002]; muscle [Kasuga-Aoki 2002]; ovary [Kasuga-Aoki 2002]; uterus [Kasuga-Aoki 2002]
Subunits in Ascaris suum: x * 40000, SDS-PAGE [Kasuga-Aoki 2002]
Molecular weight in Ascaris suum: 40000 Da (x * 40000, SDS-PAGE) [Kasuga-Aoki 2002]
pI in Ascaris suum: 6.5 [Kasuga-Aoki 2002]
Cloning in Ascaris suum: expressed as a histidine fusion protein in Escherichia coli TOP 10 strain [Kasuga-Aoki 2002]
Purification in Ascaris suum: histidine fusion protein in Escherichia coli TOP 10 strain [Kasuga-Aoki 2002]
Names used in Ascaris suum: AsGAPDH [Kasuga-Aoki 2002]; GAPDH [Kasuga-Aoki 2002]

Protein in Kluyveromyces marxianus: studied in [Ferreira-da-Silva 2006]
Natural substrates and products in Kluyveromyces marxianus: D-glyceraldehyde 3-phosphate + phosphate + NAD+ <=> 3-phospho-D-glyceroyl phosphate + NADH + H+ [Ferreira-da-Silva 2006]
Cofactors in Kluyveromyces marxianus: NADH [Ferreira-da-Silva 2006]
Localisation in Kluyveromyces marxianus: cell wall (associated with the cell wall) [Ferreira-da-Silva 2006]
Post-translational modification in Kluyveromyces marxianus: glycoprotein (N-glycosylated) [Ferreira-da-Silva 2006]
Subunits in Kluyveromyces marxianus: dimer (the final crystallographic model consists of a dimer) [Ferreira-da-Silva 2006]; tetramer (determined by gel filtration) [Ferreira-da-Silva 2006]
Molecular weight in Kluyveromyces marxianus: 130000 Da (tetramer, determined by gel filtration) [Ferreira-da-Silva 2006]
Crystal structure in Kluyveromyces marxianus: diffraction data to 2.3 A resolution are collected [Ferreira-da-Silva 2006]
Cloning in Kluyveromyces marxianus: cloned into the pQE32 vector for expression in Escherichia coli M15 cells [Ferreira-da-Silva 2006]
Purification in Kluyveromyces marxianus: using a nickel-nitrilo-triacetic acid-agarose column [Ferreira-da-Silva 2006]
Names used in Kluyveromyces marxianus: GAPDH [Ferreira-da-Silva 2006]; glyceraldehyde-3-phosphate dehydrogenase [Ferreira-da-Silva 2006]; kmGAPDH1p (formerly referred to as p37) [Ferreira-da-Silva 2006]

Protein in Pichia kudriavzevii: studied in [Zhang 2013a, Zhang 2013b]
Natural substrates and products in Pichia kudriavzevii: D-glyceraldehyde 3-phosphate + phosphate + NAD+ -> 3-phospho-D-glyceroyl phosphate + NADH + H+ [Zhang 2013a, Zhang 2013b]
Cofactors in Pichia kudriavzevii: NAD+ [Zhang 2013a, Zhang 2013b]
Function in Pichia kudriavzevii: metabolism (glyceraldehyde-3-phosphate dehydrogenase (GAPDH), a key enzyme of glycolysis, catalyses the oxidative phosphorylation of glyceraldehyde-3-phosphate to 1,3-bisphosphoglycerate using NAD+ as the co-enzyme) [Zhang 2013a]; metabolism (glyceraldehyde-3-phosphate dehydrogenase, GAPDH, is a key enzyme of glycolysis) [Zhang 2013b]
Expression in Pichia kudriavzevii: six stress-response elements were found in the upstream region of the CgGAP gene [Zhang 2013a]
Subunits in Pichia kudriavzevii: x * 36000, about, sequence determination and analysis [Zhang 2013a]; the CgGAP protein consists of an N-terminal NAD+-binding domain and a central catalytic domain [Zhang 2013a, Zhang 2013b]
Molecular weight in Pichia kudriavzevii: 36000 Da [Zhang 2013a]
Cloning in Pichia kudriavzevii: gene CgGAP or GPD, DNA and amino acid sequence determination and analysis, phylogenetic analysis and tree, promoter analysis, six stress-response elements were found in the upstream region of the CgGAP gene. Recombinant expression in enzyme-deficient Saccharomyces cerevisiae from plasmid pYX212-CgGAP and functional complementation restoring the wild-type phenotype. The GAP promoter (PCgGAP) is constitutively expressed in Saccharomyces cerevisiae cerevisiae cells grown on glucose, determined via GFP-tagged gene expression analysis [Zhang 2013a]; gene CgGAP, DNA and amino acid sequence determination and analysis, subcloning in Escherichia coli strain DH5alpha, six stress-response elements are found in the upstream region of the CgGAP gene, phylogenetic analysis, funtional complementation of Saccharomyces cerevisiae transformed with CgGAP and restoration to the wild-type when cultured in high-osmolarity medium. Promoter studies in Saccharomyces cerevisiae using the GFP gene as a reporter show that the GAP promoter (PCgGAP) is constitutively expressed in Saccharomyces cerevisiae cells grown on D-glucose [Zhang 2013b]
Names used in Pichia kudriavzevii: CgGAP [Zhang 2013a, Zhang 2013b]; GAPDH [Zhang 2013a]; NAD+-dependent glyceraldehyde-3-phosphate dehydrogenase [Zhang 2013a, Zhang 2013b]

Protein in Naegleria gruberi: nonpathogenic, free-living amoeba [Machado 2016]
Natural substrates and products in Naegleria gruberi: D-glyceraldehyde 3-phosphate + phosphate + NAD+ -> 3-phospho-D-glyceroyl phosphate + NADH + H+ [Machado 2016]
Cofactors in Naegleria gruberi: NAD+ [Machado 2016]
Activators (+) in Naegleria gruberi: arsenate (best at 10 mM and up to 30 mM) [Machado 2016]
KM in Naegleria gruberi: the enzyme presents allosteric positive cooperativity for substrates NAD+ and D-glyceraldehyde 3-phosphate, kinetic analysis, overview [Machado 2016]
pH optimum in Naegleria gruberi: 8 [Machado 2016]
pH range in Naegleria gruberi: 6-10 (activity range, profile overview) [Machado 2016]
Temperature optimum in Naegleria gruberi: 25 °C [Machado 2016]
Temperature range in Naegleria gruberi: 10-35 °C (activity range, profile overview) [Machado 2016]
Crystal structure in Naegleria gruberi: purified recombinant N-terminally His-tagged enzyme, hanging drop vapor diffusion method, mixing of 10 mg/ml protein with reservoir solution containing either 12.9% w/v PEG 2000, 50 mM acetate buffer, pH 5.2, and 6.4% w/v PEG 200, or 2.5% w/v PEG 1000, 50 mM acetate buffer, pH 4.8, and 25.7% w/v PEG 2000 MME, 18°C, 3 days, X-ray diffraction structure determination and analysis at 2.40 A and 1.94 A resolutions, respectively [Machado 2016]
Cloning in Naegleria gruberi: GAPDH gene, DNA and amino acid sequence determination and analysis, phylogenetic analysis, recombinant expression of N-terminally His-tagged enzyme in Escherichia coli strain BL21(DE3) [Machado 2016]
Purification in Naegleria gruberi: recombinant His-tagged enzyme from Escherichia coli strain BL21(DE3) by nickell affinity chromatography, dialysis, and gel filtration [Machado 2016]
Names used in Naegleria gruberi: GAPDH [Machado 2016]; glyceraldehyde-3-phosphate dehydrogenase [Machado 2016]

Protein in Acetivibrio thermocellus: Clostridium thermocellum [Tian 2017]
Natural substrates and products in Acetivibrio thermocellus: D-glyceraldehyde 3-phosphate + phosphate + NAD+ -> 3-phospho-D-glyceroyl phosphate + NADH + H+ [Tian 2017]
Cofactors in Acetivibrio thermocellus: NAD+ [Tian 2017]
Inhibitors (-) in Acetivibrio thermocellus: wild-type Clostridium thermocellum is unable to initiate growth when inoculated into medium containing ethanol at concentrations of 20 g/l or higher. Strains adapted for improved tolerance by serial transfer over a period of several weeks have been shown to initiate growth in the presence of 50-55 g/l ethanol. A dramatic accumulation of NADH and NADPH is observed when ethanol is added to the culture. The Gapdh from Clostridium thermocellum (Ctherm_Gapdh) is very sensitive to the NADH/NAD+ ratio [Tian 2017]
Function in Acetivibrio thermocellus: comparison of Gapdh protein from Clostridium thermocellum and Thermoanaerobacterium saccharolyticum, homology modeling, overview. The Gapdh from Thermoanaerobacterium saccharolyticum is less sensitive to ethanol and the NAD+/NADH ratio. Recombinant Gapdh from Thermoanaerobacterium saccharolyticum expressed in Clostridium thermocellum cells can improve the growth rate and ethanol resistance [Tian 2017]
Variants in Acetivibrio thermocellus: recombinant expression of Gapdh from Thermoanaerobacterium saccharolyticum in Clostridium thermocellum improves the growth rates of the cells in presence of ethanol compared to wild-type [Tian 2017]
pH optimum in Acetivibrio thermocellus: 7 (assay at) [Tian 2017]
Temperature optimum in Acetivibrio thermocellus: 55 °C (assay at) [Tian 2017]
Cloning in Acetivibrio thermocellus: gene gapdh, recombinant expression in Escherichia coli [Tian 2017]
Names used in Acetivibrio thermocellus: Clo1313_2095 [Tian 2017]; Ctherm_Gapdh [Tian 2017]; GAPDH [Tian 2017]; glyceraldehyde 3-phosphate dehydrogenase [Tian 2017]; glyceraldehyde-3-phosphate dehydrogenase, type I [Tian 2017]

References:
[Zammit 1991] Zammit, A.; Copeland, L. Purification and immunological properties of NAD-dependent glyceraldehyde-3-phosphate dehydrogenase from the plant cytosol of nitrogen fixing soybean nodules (1991), J. Plant Physiol., 138, 44-50.
[Sakai 1990] Sakai, K.; Hasumi, K.; Endo, A. Two glyceraldehyde-3-phosphate dehydrogenase isozymes from the koningic acid (heptelidic acid) producer Trichoderma koningii (1990), Eur. J. Biochem., 193, 195-202.
[Rivers 1987] Rivers, D.B.; Blevins, W.T. Multiple enzyme forms of glyceraldehyde-3-phosphate dehydrogenase in Pseudomonas aeruginosa PAO (1987), J. Gen. Microbiol., 133, 3159-3164.
[Copeland 1994] Copeland, L.; Zammit, A. Kinetic properties of NAD-dependent glyceraldehyde-3-phosphate dehydrogenase from the host fraction of soybean root nodules (1994), Arch. Biochem. Biophys., 312, 107-113.
[Meyer-Gauen 1994] Meyer-Gauen, G.; Schnarrenberger, C.; Cerff, R.; Martin, W. Molecular characterization of a novel, nuclear-encoded, NAD(+)-dependent glyceraldehyde-3-phosphate dehydrogenase in plastids of the gymnosperm Pinus sylvestris L (1994), Plant Mol. Biol., 26, 1155-1166.
[Meyer-Gauen 1998] Meyer-Gauen, G.; Herbrand, H.; Pahnke, J.; Cerff, R.; Martin, W. Gene structure, expression in Escherichia coli and biochemical properties of the NAD+-dependent glyceraldehyde-3-phosphate dehydrogenase from Pinus sylvestris chloroplasts (1998), Gene, 209, 167-174.
[Brosemer 1975] Brosemer, R.W. Triosephosphate dehydrogenase from the honey bee (1975), Methods Enzymol., 41, 273-278.
[Carlson 1971] Carlson, C.W.; Brosemer, R.W. Comparative structural properties of insect triose phosphate dehydrogenases (1971), Biochemistry, 10, 2113-2119.
[Kasuga-Aoki 2002] Kasuga-Aoki, H.; Tsuji, N.; Suzuki, K.; Matsumoto, Y.; Arakawa, T.; Isobe, T. Molecular characterization of a glyceraldehyde-3-phosphate dehydrogenase from the swine roundworms Ascaris suum (2002), Mol. Biochem. Parasitol., 119, 135-139.
[Ferreira-da-Silva 2006] Ferreira-da-Silva, F.; Pereira, P.J.; Gales, L.; Roessle, M.; Svergun, D.I.; Moradas-Ferreira, P.; Damas, A.M. The crystal and solution structures of glyceraldehyde-3-phosphate dehydrogenase reveal different quaternary structures (2006), J. Biol. Chem., 281, 33433-33440.
[Zhang 2013a] Zhang, C.; Zhuge, B.; Zhan, X.; Fang, H.; Zong, H.; Zhuge, J. Cloning and characterization of a novel NAD+-dependent glyceraldehyde-3-phosphate dehydrogenase gene from Candida glycerinogenes and use of its promoter (2013), Yeast, 30, 157-163.
[Qvit 2016] Qvit, N.; Joshi, A.U.; Cunningham, A.D.; Ferreira, J.C.; Mochly-Rosen, D. Glyceraldehyde-3-phosphate dehydrogenase (GAPDH) protein-protein interaction inhibitor reveals a non-catalytic role for GAPDH oligomerization in cell death (2016), J. Biol. Chem., 291, 13608-13621 .
[Machado 2016] Machado, A.; Silva, M.; Iulek, J. Expression, purification, enzymatic characterization and crystallization of glyceraldehyde-3-phosphate dehydrogenase from Naegleria gruberi, the first one from phylum Percolozoa (2016), Protein Expr. Purif., 127, 125-130 .
[Zhang 2013b] Zhang, C.; Zhuge, B.; Zhan, X.; Fang, H.; Zong, H.; Zhuge, J. Cloning and characterization of a novel NAD+-dependent glyceraldehyde-3-phosphate dehydrogenase gene from Candida glycerinogenes and use of its promoter (2013), Yeast, 30, 157-163 .
[Zhou 2018] Zhou, K.; Fan, X.; Li, Y.; Zhang, C.; Jin, T. High-resolution crystal structure of Streptococcus agalactiae glyceraldehyde-3-phosphate dehydrogenase (2018), Acta Crystallogr. Sect. F, 74, 236-244 .
[Tian 2017] Tian, L.; Perot, S.; Stevenson, D.; Jacobson, T.; Lanahan, A.; Amador-Noguez, D.; Olson, D.; Lynd, L. Metabolome analysis reveals a role for glyceraldehyde 3-phosphate dehydrogenase in the inhibition of C. thermocellum by ethanol (2017), Biotechnol. Biofuels, 10, 276 .
[Piattoni 2017] Piattoni, C.V.; Ferrero, D.M.L.; Dellaferrera, I.; Vegetti, A.; Iglesias, A.A. Cytosolic glyceraldehyde-3-phosphate dehydrogenase is phosphorylated during seed development (2017), Front. Plant Sci., 8, 522 .